D-alanine biosynthesis in Vibrio cholerae serotype O1 (strain ATCC 39315 / El Tor Inaba N16961)

Class: Amino-acid biosynthesis

Sub-pathway: D-alanine from L-alanine
Step 1 of 1: Alanine racemase, gene alr1 (VC_0372), UniProt Q9KUY6, EC 5.1.1.1
  L-alanine = D-alanine [RHEA:20249] PMID:24419381
  L-serine = D-serine [RHEA:10980] PMID:24419381
  Cofactors: pyridoxal 5'-phosphate
  Function: Catalyzes the interconversion of L-alanine and D-alanine. Likely plays an important role in supplying D-alanine, which is an indispensable constituent in the biosynthesis of bacterial cell-wall peptidoglycan. To a lesser extent, is also able to racemize L-serine and D-serine. Does not act on other proteinogenic amino-acids.
  Evidence for the pathway: by sequence model
